Ligand: pamrevlumab
Type: antibody

Targets:
1. connective tissue growth factor (antibody, binding, selective; pKd 10.0; human; PMID 21284856)
2. connective tissue growth factor (antibody, binding, selective; pKd 9.5; rat; PMID 21284856)